Target: GIT1
Organism: Homo sapiens
Identifier: Q9Y2X7
Protein name: ARF GTPase-activating protein GIT1

Regulation collected from pathway and interaction resources:
- ARHGEF7 (Rho guanine nucleotide exchange factor 7) activates GIT1 [Adhesome, CA1, Cui2007, HINT, HPRD, IntAct, KEGG, Lit-BM-17, SPIKE, Wang; PMID 10428811, 10592173, 10896954, 12473661, 12695502, 16628223, 16787945, 21295525, 15082779, 33961781, 35271311]
- PXN (Paxillin) inhibits GIT1 [Adhesome, HINT, HPRD, SPIKE, Wang; PMID 10592173, 10896954, 11448998, 12153727, 12629171, 14523024, 16628223, 17467235, 16713569]
- ARHGEF6 (Rho guanine nucleotide exchange factor 6) activates GIT1 [Adhesome, HINT, HPRD, Lit-BM-17, Wang; PMID 10428811, 10592173, 10896954, 16373173, 21900206, 33961781]
- PAK1 (Serine/threonine-protein kinase PAK 1) acts on GIT1 [Adhesome, HINT, IntAct, PhosphoSite, REACH, SPIKE, Sparser, Wang, iPTMnet, phosphoELM; PMID 12006652, 16628223, 25852190, 16797488, 17467235, 27012601]
- SRC (Proto-oncogene tyrosine-protein kinase Src) activates GIT1 [Adhesome, Cui2007, HPRD, NetworKIN, PhosphoPoint, PhosphoSite, SIGNOR, Sparser, Wang, iPTMnet; PMID 14523024, 17570479, 20689073, 22302306, 24699139]
- PTK2 (Focal adhesion kinase 1) activates GIT1 [Adhesome, HPRD, PhosphoPoint, PhosphoSite, SPIKE, Wang, iPTMnet; PMID 10938112, 12473661, 12629171, 16713569]
- GRK2 (G protein-coupled receptor kinase 2) acts on GIT1 [BioGRID, HPRD, PhosphoPoint, SPIKE; PMID 10896954, 9826657, 18369319]
- PRKD3 (Serine/threonine-protein kinase D3) acts on GIT1 [PhosphoSite, RLIMS-P, SIGNOR, Sparser, iPTMnet; PMID 22893698, 33403031]
- ARF1 (ADP-ribosylation factor 1) inhibits GIT1 [Adhesome; PMID 10896954]
- GRK3 (G protein-coupled receptor kinase 3) acts on GIT1 [HPRD, PhosphoPoint; PMID 9826657]
- GRK5 (G protein-coupled receptor kinase 5) acts on GIT1 [HPRD, PhosphoPoint; PMID 9826657]
- GRK6 (G protein-coupled receptor kinase 6) acts on GIT1 [HPRD, PhosphoPoint; PMID 9826657]
- MAT2B (Methionine adenosyltransferase 2 subunit beta) activates GIT1 [SIGNOR; PMID 23325601]
- PAK3 (Serine/threonine-protein kinase PAK 3) activates GIT1 [HPRD, KEGG, PhosphoPoint; PMID 10896954]
- RAC1 (Ras-related C3 botulinum toxin substrate 1) activates GIT1 [SIGNOR; PMID 39000072]
- TRIB3 (Tribbles homolog 3) acts on GIT1 [HPRD, PhosphoPoint, SPIKE; PMID 16169070]
- DDIT3 (DNA damage-inducible transcript 3 protein) induces transcription of GIT1 [HTRI, HTRIdb, DoRothEA confidence D; PMID 18940792]
- DDIT3 (DDIT3 upstream open reading frame protein) induces transcription of GIT1 [HTRI, HTRIdb, DoRothEA confidence D; PMID 18940792]
- hsa-miR-125a-3p targets the mRNA of GIT1 [miRTarBase; PMID 28101188]
- hsa-miR-149 targets the mRNA of GIT1 [miRTarBase; PMID 24608434]
- hsa-miR-34c-5p targets the mRNA of GIT1 [miRTarBase; PMID 27698902]
- hsa-miR-491 targets the mRNA of GIT1 [miRTarBase; PMID 24335959]
- Phosphorylation at Ser46 by PRKD3 [PhosphoSite, RLIMS-P, SIGNOR, Sparser; PMID 22893698, 33403031]
- Phosphorylation at Tyr246 by SRC [PhosphoSite, SIGNOR; PMID 24699139]
- Phosphorylation at Tyr284 by SRC [PhosphoSite, SIGNOR; PMID 24699139]
- Phosphorylation at Tyr321 by SRC [PhosphoSite, Sparser; PMID 20689073]; PTK2 [PhosphoSite]
- Phosphorylation at Ser508 by PAK1 [PhosphoSite]
- Phosphorylation at Ser517 by PAK1 [PhosphoSite, phosphoELM]
- Phosphorylation at Ser700 by PAK1 [PhosphoSite, REACH, Sparser; PMID 17467235, 27012601]
- Phosphorylation at Ser709 by PAK1 [PhosphoSite]
- Binding partners, no direction known: BARD1 [HPRD, Lit-BM-17, SPIKE; PMID 15383276, 16713569]; C8orf33 [HPRD, Lit-BM-17, SPIKE; PMID 16169070, 21900206, 17145710]; CEP126 [HPRD, Lit-BM-17, SPIKE; PMID 15383276, 17145710]; CFAP263 [HPRD, SPIKE; PMID 16169070, 17145710]; CHD3 [HPRD, Lit-BM-17, SPIKE; PMID 15383276, 16713569]; DDX24 [HPRD, SPIKE; PMID 16169070]; EIF6 [HPRD, SPIKE; PMID 16169070]; ENTR1 [HINT, HPRD, SPIKE; PMID 23108400, 16169070]; GIT1 [HINT, HPRD, Lit-BM-17, NetPath; PMID 12473661, 17898078, 14523024]; GIT2 [Adhesome, HINT, HPRD, Lit-BM-17, SPIKE; PMID 12473661, 16628223, 33961781]; GRB2 [Adhesome, HINT, IntAct, Lit-BM-17; PMID 21900206, 21706016]; HAP1 [HPRD, Lit-BM-17; PMID 15383276]; HMOX2 [HPRD, Lit-BM-17, SPIKE; PMID 16169070, 21900206]; HTT [HPRD, IntAct, Lit-BM-17, SPIKE; PMID 15383276, 16713569]; LAMTOR5 [HPRD, Lit-BM-17, SPIKE; PMID 16169070, 23414517]; LPXN [Adhesome, HINT, Wang; PMID 12674328, 17467235, 33961781]; LRIF1 [HPRD, Lit-BM-17, SPIKE; PMID 15383276]; MAN2A2 [HPRD, SPIKE; PMID 16169070]; MAPK1 [Adhesome, Wang; PMID 15923189]; PAK2 [HINT, IntAct, SPIKE; PMID 16787945, 17353931, 26496610, 32707033, 35271311, 17145710]; PCLO [HPRD, Lit-BM-17; PMID 12473661]; PFDN1 [HINT, HPRD, IntAct, Lit-BM-17, SPIKE; PMID 33961781, 16169070, 21900206]; PMF1 [HPRD, SPIKE; PMID 16169070]; PPFIA1 [Adhesome, HINT, HPRD, Lit-BM-17, SPIKE, Wang; PMID 12629171, 12923177, 16713569]; PPFIA2 [HINT, HPRD, Lit-BM-17; PMID 12629171, 12923177]; PPFIA3 [HPRD, Lit-BM-17; PMID 12923177]; PPFIA4 [HINT, HPRD, Lit-BM-17; PMID 12629171, 12923177]; RGS2 [HPRD, Lit-BM-17, SPIKE; PMID 16169070, 21900206]; SCRIB [DOMINO, HINT, IntAct, SPIKE; PMID 15975580, 19041750, 33961781]; SCRIB [DOMINO, HINT, IntAct, SPIKE; PMID 15975580, 19041750, 33961781]
- Binding partners, no direction known: SRRT [HPRD, SPIKE; PMID 16169070]; TCF7L2 [Cui2007, Wang]; TERF1 [HPRD, SPIKE; PMID 16169070]; TGFB1I1 [Adhesome, HPRD, SPIKE, Wang; PMID 12153727, 16713569]; TXNDC9 [HPRD, SPIKE; PMID 16169070]; WDR33 [HPRD, SPIKE; PMID 16169070]

Intercellular roles and location: intracellular
SIGNOR pathways: Macropinocytosis 
NetPath pathways: Epidermal growth factor receptor (EGFR); Thyroid-stimulating hormone (TSH)
SignaLink pathways: Receptor tyrosine kinase